ZCCHC17
Organism: Homo sapiens
Identifier: Q9NP64
Protein name: Zinc finger CCHC domain-containing protein 17

Regulation collected from pathway and interaction resources:
Binding partners, no direction known: JMJD6 [HINT, IntAct, Lit-BM-17; PMID 33961781, 23455924]; PNN [BioGRID, HINT, HPRD; PMID 12893261, 33961781]; SDCBP [HuRI, IntAct; PMID 25416956, 32296183]; SDCBP2 [HPRD, HuRI, IntAct, SPIKE; PMID 16189514, 21516116, 25416956, 32296183, 17145710]; SHTN1 [HINT, HuRI; PMID 33961781]

Intercellular roles and location: intracellular